Complex: ACVR2B-GDF11-TGFBR1 complex
Species: Homo sapiens
Database: CORUM
Description: GDF11 interacts with ALK4 (ACVR1B) and ALK5 (TGFBR1) and with lower frequency also with ALK7 (ACVR1C) in the presence of ACVR2B receptors (PMID: 16845371).
Synonyms: ALK5-ACVR2B-GDF11 complex
Functions: transforming growth factor beta receptor signaling pathway; anterior/posterior axis specification; cytokine-mediated signaling pathway; activin receptor signaling pathway; regulation of embryonic development; regulation of SMAD protein signal transduction
Drugs: The activin receptor competitor luspatercept (ACE-536) binds preferentially to GDF11 and GDF8 (myostatin) before they can interact with the activin receptor and thus luspatercept inhibits the signal transduction cascade and promotes erythropoiesis (PMID: 24658078).
Cell line: human GDF11 and COS cells expressing mouse type I receptors; HepG2 cells were used for gene reporter
Purification: cross-linking study; protein complementation assay; pull down
Reference: PMID 16845371

Subunits (3):
- ACVR2B (activin A receptor type 2B): Activin receptor type-2B
- GDF11 (growth differentiation factor 11): Growth/differentiation factor 11
- TGFBR1 (transforming growth factor beta receptor 1): TGF-beta receptor type-1
